Pathway: chorismate biosynthesis
Organism: Oenococcus oeni (strain ATCC BAA-331 / PSU-1)

Class: Metabolic intermediate biosynthesis

Sub-pathway: chorismate from D-erythrose 4-phosphate and phosphoenolpyruvate
Step 6 of 7: 3-phosphoshikimate 1-carboxyvinyltransferase, gene aroA (OEOE_0152), UniProt Q04HC7, EC 2.5.1.19
  3-phosphoshikimate + phosphoenolpyruvate => 5-O-(1-carboxyvinyl)-3-phosphoshikimate + phosphate [RHEA:21256]
  Location: Cytoplasm
  Evidence for the pathway: by sequence model
